SBML model, repository BiGCAT-UM/imd-pathway-curation: WP5037
Converted automatically from a diagram. The converter did not recognize some arrows, so a reaction below may stand for an inhibition or another kind of link.

Riboflavin (aka Vitamin B2) is used as molecular precursor for the formation of FAD and FMN, which are both essential cofactors in beta-oxidation, branched-chain-amino-acid catabolism and the mitochondrial electron transport of the TCA cycle.
Coenzyme Q10 (aka ubiquinone or CoQ10) functions as a electron carrier, antioxidant and influences pyrimidine metabolism directly.
This pathway was inspired by Chapter 16 (ed. 4) from the book of Blau (ISBN 3642403360 (978-3642403361)).
[-:-] Unknown node in line: BiopaxRef [-:-] Unknown node in line: BiopaxRef [-:-] Unknown node in line: BiopaxRef [-:-] Unknown node in line: BiopaxRef [DataNode:d417e] Unknown attribute of node. Key: cellular_location; value: extracellular region [DataNode:c44b3] Unknown attribute of node. Key: cellular_location; value: cytosol [DataNode:ac1e2] Unknown attribute of node. Key: cellular_location; value: cytosol [DataNode:ce039] Unknown attribute of node. Key: cellular_location; value: cytosol [DataNode:c8c1f] Unknown attribute of node. Key: cellular_location; value: mitochondrial matrix [DataNode:ff11f] Unknown attribute of node. Key: cellular_location; value: mitochondrial matrix [DataNode:f0f9d] Unknown attribute of node. Key: cellular_location; value: mitochondrial matrix [DataNode:ee311] Unknown attribute of node. Key: cellular_location; value: mitochondrial inner membrane [DataNode:cd9fc] Unknown attribute of node. Key: cellular_location; value: mitochondrial matrix [DataNode:ebdd6] Unknown attribute of node. Key: cellular_location; value: mitochondrial inner membrane [DataNode:ebdd6] Unknown attribute of node. Key: complex_id; value: R-HSA-2162308 [DataNode:ebdd6] Unknown attribute of node. Key: copies_num; value: 1 [DataNode:bb28f] Unknown attribute of node. Key: cellular_location; value: mitochondrial inner membrane [DataNode:bb28f] Unknown attribute of node. Key: complex_id; value: R-HSA-2162308 [DataNode:bb28f] Unknown attribute of node. Key: copies_num; value: 1 [DataNode:b4d97] Unknown attribute of node. Key: cellular_location; value: mitochondrial matrix [DataNode:a9482] Unknown attribute of node. Key: cellular_location; value: mitochondrial matrix [DataNode:bf0e0] Unknown attribute of node. Key: cellular_location; value: mitochondrial matrix [DataNode:ca17a] Unknown attribute of node. Key: cellular_location; value: mitochondrial matrix [DataNode:c0cfe] Unknown attribute of node. Key: cellular_location; value: mitochondrial matrix [DataNode:d6c0e] Unknown attribute of node. Key: cellular_location; value: mitochondrial matrix [DataNode:e2aba] Unknown attribute of node. Key: cellular_location; value: mitochondrial matrix [DataNode:f51b6] Unknown attribute of node. Key: cellular_location; value: mitochondrial inner membrane [DataNode:f51b6] Unknown attribute of node. Key: complex_id; value: R-HSA-8933003 [DataNode:f51b6] Unknown attribute of node. Key: copies_num; value: 2 [DataNode:b3423] Unknown attribute of node. Key: cellular_location; value: mitochondrial inner membrane [DataNode:b3423] Unknown attribute of node. Key: complex_id; value: R-HSA-8933003 [DataNode:b3423] Unknown attribute of node. Key: copies_num; value: 3 [DataNode:b90a8] Unknown attribute of node. Key: cellular_location; value: mitochondrial inner membrane [DataNode:b90a8] Unknown attribute of node. Key: complex_id; value: R-HSA-8933003 [DataNode:b90a8] Unknown attribute of node. Key: copies_num; value: 2 [TRANSCRIPTION_TRANSLATION:id531d4253] Invalid interaction type. [LINE:b33ce] Invalid interaction type. [ARROW:f0183] Invalid interaction type "ARROW" as an output from reaction. [ARROW:e9f9b] Invalid interaction type "ARROW" as an output from reaction. [ARROW:b8e91] Invalid interaction type "ARROW" as an output from reaction. [ARROW:a6143] Invalid interaction type "ARROW" as an output from reaction. [ARROW:c0b16] Invalid interaction type "ARROW" as an output from reaction. [ARROW:f72da] Invalid interaction type "ARROW" as an output from reaction. [ARROW:f79c7] Invalid interaction type "ARROW" as an output from reaction. [ARROW:b5bff] Invalid interaction type "ARROW" as an output from reaction. [ARROW:f0e06] Invalid interaction type "ARROW" as an output from reaction. [ARROW:fdc04] Invalid interaction type "ARROW" as an output from reaction. [ARROW:abd9a] Invalid interaction type "ARROW" as an output from reaction. [ARROW:a77be] Invalid interaction type "ARROW" as an output from reaction. [Label:bd8fb] Label cannot be part of reaction. Tranforming to Unknown [Label:d3092] Label cannot be part of reaction. Tranforming to Unknown [Label:ab41e] Label cannot be part of reaction. Tranforming to Unknown [Label:f00c2] Label cannot be part of reaction. Tranforming to Unknown [Label:e008a] Label cannot be part of reaction. Tranforming to Unknown [Label:c84ae] Label cannot be part of reaction. Tranforming to Unknown [Label:df38f] Label cannot be part of reaction. Tranforming to Unknown [Label:ca2a9] Label cannot be part of reaction. Tranforming to Unknown [Label:e8e7b] Label cannot be part of reaction. Tranforming to Unknown [Label:a936c] Label cannot be part of reaction. Tranforming to Unknown [Label:e7aad] Label cannot be part of reaction. Tranforming to Unknown [Label:c2d23] Label cannot be part of reaction. Tranforming to Unknown [-:-] Miriam data (PUBMED: 20206331) for b33ce already exists. Ignoring... [-:-] Miriam data (PUBMED: 21110228) for b33ce already exists. Ignoring... [BiopaxReference:ffd] Publication type is not supported.

Compartments: Pathway (size 1); comp_1 (size 1);  
   Cytosol (size 1); 
   mitochondria (size 1); default (size 1)

Species
- b4594 [
   mitochondria]: symbol species_0; initial 0
- CABC1 [
   mitochondria]: symbol species_1; initial 0; UniProt Q8NI60 COQ8A. aka COQ8A, ADCK3. atypical kinase, substrate specificity unknown [https://www.uniprot.org/uniprot/Q8NI60]
- Riboflavin 
kinase [ 
   Cytosol]: symbol species_2; initial 0; UniProt Q969G6 RFK. EC: 2.7.1.26 (according to Rhea)
- trans-nona
prenyl-PP [ 
   Cytosol]: symbol species_3; initial 0; CHEBI:58391. aka all-trans-nonaprenyl diphosphate
- all-E-10PrP2 [
   mitochondria]: symbol species_4; initial 0; CHEBI:61011
- PPi [
   mitochondria]: symbol species_5; initial 0; CHEBI:29888
- DHDB [
   mitochondria]: symbol species_6; initial 0; CHEBI:50775
- SLC52A2 [default]: symbol species_7; initial 0; UniProt Q9HAB3 SLC52A2
- Fe2+  [default]: symbol species_8; initial 0; CHEBI:29033
- FMN [ 
   Cytosol]: symbol species_9; initial 0; CHEBI:58210. aka flavin mononucleotide
- trans-deca
prenyl-PP [ 
   Cytosol]: symbol species_10; initial 0; CHEBI:60721. aka all-trans-decaprenyl diphosphate
- FAD [ 
   Cytosol]: symbol species_11; initial 0; CHEBI:57692
- FAD  [default]: symbol species_12; initial 0; CHEBI:16238
- COQ2 [
   mitochondria]: symbol species_13; initial 0; UniProt Q96H96 COQ2
- ETFDH gene [comp_1]: symbol species_14; initial 0; Ensembl ENSG00000171503
- COQ9  [default]: symbol species_15; initial 0; UniProt O75208 COQ9
- DMPhOH [
   mitochondria]: symbol species_16; initial 0; CHEBI:50774
- Farnesyl-PP [ 
   Cytosol]: symbol species_17; initial 0; CHEBI:175763. aka Farnesyl PyroPhosphate
- PDSS2 [ 
   Cytosol]: symbol species_18; initial 0; UniProt Q86YH6 PDSS2
- FADH2 [ 
   Cytosol]: symbol species_19; initial 0; CHEBI:58307
- CoQ9 deficiency  [ 
   Cytosol]: symbol species_20; initial 0; OMIM:614654. aka CoQ10D5
- MHDB [
   mitochondria]: symbol species_21; initial 0; CHEBI:50776
- Riboflavin 
Deficiency [ 
   Cytosol]: symbol species_22; initial 0; OMIM:614707. aka BROWN-VIALETTO-VAN LAERE SYNDROME 2
- COQ7  [default]: symbol species_23; initial 0; UniProt Q99807 COQ7
- Fazio-Londe
Syndrome [default]: symbol species_24; initial 0; OMIM:211500
- ff05f [
   mitochondria]: symbol species_25; initial 0
- FAD [ 
   Cytosol]: symbol species_26; initial 0; CHEBI:16238
- OXPHOS [
   mitochondria]: symbol species_27; initial 0
- BVVLS1 [default]: symbol species_28; initial 0; OMIM:211530. aka BROWN-VIALETTO-VAN LAERE SYNDROME 1
- FMN [ 
   Cytosol]: symbol species_29; initial 0; CHEBI:17621
- CoQ6 deficiency  [ 
   Cytosol]: symbol species_30; initial 0; OMIM:614650. aka CoQ10D6
- PDSS2 deficiency  [ 
   Cytosol]: symbol species_31; initial 0; OMIM:614652. aka CoQ10D3
- CoQ10 [
   mitochondria]: symbol species_32; initial 0; CHEBI:46245
- ETFB [default]: symbol species_33; initial 0; UniProt 38117
- DMQ10H2 [
   mitochondria]: symbol species_34; initial 0; CHEBI:64181
- PDSS1 deficiency  [ 
   Cytosol]: symbol species_35; initial 0; OMIM:614651. aka CoQ10D2
- ETFA [default]: symbol species_36; initial 0; UniProt P13804 ETFA
- df411 [ 
   Cytosol]: symbol species_37; initial 0
- CABC1/ADCK3 
deficiency  [
   mitochondria]: symbol species_38; initial 0; OMIM:607426. aka CoQ10D4
- 6 IPP [ 
   Cytosol]: symbol species_39; initial 0; CHEBI:128769. aka isopentenyl diphosphate
- DHB [
   mitochondria]: symbol species_40; initial 0; CHEBI:64136
- ETFDH [
   mitochondria]: symbol species_41; initial 0; UniProt Q16134 ETFDH
- DeMQ10H2 [
   mitochondria]: symbol species_42; initial 0; CHEBI:64182
- a ubiquinone [ 
   Cytosol]: symbol species_43; initial 0; CHEBI:16389
- CETF [default]: symbol species_44; initial 0; InterPro IPR014730. aka electron transfer flavoprotein complex
- Q10H2 [
   mitochondria]: symbol species_45; initial 0; CHEBI:64183. aka ubiquinol-10
- One carbon
metabolism [ 
   Cytosol]: symbol species_46; initial 0
- RIB [default]: symbol species_47; initial 0; CHEBI:17015
- PDSS1 [ 
   Cytosol]: symbol species_48; initial 0; UniProt Q5T2R2 PDSS1
- 7 IPP [ 
   Cytosol]: symbol species_49; initial 0; CHEBI:128769. aka isopentenyl diphosphate
- Pyrimidine metabolism
and related disorders [
   mitochondria]: symbol species_50; initial 0
- APTX [ 
   Cytosol]: symbol species_51; initial 0; UniProt Q7Z2E3 APTX
- MADD [ 
   Cytosol]: symbol species_52; initial 0; OMIM:231680. aka MULTIPLE ACYL-CoA DEHYDROGENASE DEFICIENCY, Glutaric acidemia type 2
- SLC52A3 [default]: symbol species_53; initial 0; UniProt SLC52A3
- BVVLS2 [default]: symbol species_54; initial 0; OMIM:614707. aka BROWN-VIALETTO-VAN LAERE SYNDROME 2
- a ubiquinol [ 
   Cytosol]: symbol species_55; initial 0; CHEBI:17976
- PHB [
   mitochondria]: symbol species_56; initial 0; CHEBI:30763
- 6 PP [ 
   Cytosol]: symbol species_57; initial 0; CHEBI:33019. diphosphate
- COQ6  [default]: symbol species_58; initial 0; UniProt Q9Y2Z9 COQ6
- 7 PP [ 
   Cytosol]: symbol species_59; initial 0; CHEBI:33019. diphosphate
- FAD 
synthetase [ 
   Cytosol]: symbol species_60; initial 0; UniProt Q8NFF5 FLAD1. aka FLAD1, EC 2.7.7.2 [https://en.wikipedia.org/wiki/FMN_adenylyltransferase]
- AMP [default]: symbol species_61; initial 0; CHEBI:16027. cofactor [https://en.wikipedia.org/wiki/Electron-transferring_flavoprotein]
- adee8 [
   mitochondria]: symbol species_62; initial 0
- Mevalonate
pathway [ 
   Cytosol]: symbol species_63; initial 0
- CoQ2 deficiency  [ 
   Cytosol]: symbol species_64; initial 0; OMIM:607426. aka CoQ10D1
- MDMQ10H2 [
   mitochondria]: symbol species_65; initial 0; CHEBI:64180
- FAD [default]: symbol species_66; initial 0; CHEBI:57692. aka flavin adenine dinucleotide cofactor [https://en.wikipedia.org/wiki/Electron-transferring_flavoprotein]
- RIB [ 
   Cytosol]: symbol species_67; initial 0; CHEBI:17015. aka riboflavin
- SLC52A1 [default]: symbol species_68; initial 0; UniProt Q9NWF4 SLC52A1
- Ataxia oculomotor
Apraxia 1 (AOA1) [ 
   Cytosol]: symbol species_69; initial 0; OMIM:208920. aka Aprataxin (APTX) deficiency; secondary coenxyme Q10 deficiency
- FAD [ 
   Cytosol]: symbol species_70; initial 0; CHEBI:57692. aka flavin adenine dinucleotide

Reactions
1. f473c (biochemical reaction): MHDB [
   mitochondria] => DMPhOH [
   mitochondria]
2. id768cdc78 (biochemical reaction): Farnesyl-PP [ 
   Cytosol] + 7 IPP [ 
   Cytosol] => trans-nona
prenyl-PP [ 
   Cytosol] + 7 PP [ 
   Cytosol] + PDSS1 deficiency  [ 
   Cytosol] + PDSS2 deficiency  [ 
   Cytosol]
   catalysts: PDSS2 [ 
   Cytosol], PDSS1 [ 
   Cytosol]
   rhea 55365
3. f1019 (catalysis): SLC52A2 [default] => BVVLS2 [default]
4. idbbaf64e (biochemical reaction): Farnesyl-PP [ 
   Cytosol] + 6 IPP [ 
   Cytosol] => trans-deca
prenyl-PP [ 
   Cytosol] + PDSS1 deficiency  [ 
   Cytosol] + PDSS2 deficiency  [ 
   Cytosol] + 6 PP [ 
   Cytosol]
   catalysts: PDSS1 [ 
   Cytosol], PDSS2 [ 
   Cytosol]
   rhea 27803
5. id6d862aa1 (catalysis): Mevalonate
pathway [ 
   Cytosol] => CoQ10 [
   mitochondria]
6. idcd6d33 (biochemical reaction): DHDB [
   mitochondria] => MHDB [
   mitochondria]
7. id8e9a4175 (biochemical reaction): RIB [ 
   Cytosol] => FMN [ 
   Cytosol] (species_9)
   catalyst: Riboflavin 
kinase [ 
   Cytosol]
   rhea 14358, PMID 23116402
8. idb14b0578 (biochemical reaction): all-E-10PrP2 [
   mitochondria] + PHB [
   mitochondria] => DHB [
   mitochondria] + PPi [
   mitochondria] + CoQ2 deficiency  [ 
   Cytosol]
   catalyst: COQ2 [
   mitochondria]
   rhea 44565, PMID 16400613
9. ide76bb914 (biochemical reaction): Q10H2 [
   mitochondria] <=> CoQ10 [
   mitochondria]
   rhea 61980
10. f522e (catalysis): SLC52A1 [default] => Riboflavin 
Deficiency [ 
   Cytosol]
11. id103fc351 (catalysis): CoQ10 [
   mitochondria] => Pyrimidine metabolism
and related disorders [
   mitochondria]
12. b0bbf (biochemical reaction): DeMQ10H2 [
   mitochondria] => Q10H2 [
   mitochondria]
13. id8bc5fdee (biochemical reaction): FMN [ 
   Cytosol] (species_9) => FAD [ 
   Cytosol] (species_70)
   catalyst: FAD 
synthetase [ 
   Cytosol]
   rhea 17238, PMID 23116402
14. d4201 (catalysis): SLC52A3 [default] => BVVLS1 [default]
15. e14bf (catalysis): CABC1 [
   mitochondria] => CABC1/ADCK3 
deficiency  [
   mitochondria]
   PMID 18319072
16. id531d4253 (biochemical reaction): ETFDH gene [comp_1] => ETFDH [
   mitochondria]
   stimulator: FAD [ 
   Cytosol] (species_70)
17. f78de (catalysis): APTX [ 
   Cytosol] => Ataxia oculomotor
Apraxia 1 (AOA1) [ 
   Cytosol]
   PMID 17242337, PMID 15699391
18. b33ce: RIB [default] <=> RIB [ 
   Cytosol] + BVVLS1 [default] + Riboflavin 
Deficiency [ 
   Cytosol] + BVVLS2 [default] + Fazio-Londe
Syndrome [default]
   catalyst: df411 [ 
   Cytosol]
   complete inhibitors: FMN [ 
   Cytosol] (species_29), FAD [ 
   Cytosol] (species_26)
   rhea 35017, PMID 24264046, PMID 20206331, PMID 21110228, PMID 18632736, PMID 20463145
19. addc1 (biochemical reaction): DMQ10H2 [
   mitochondria] => DeMQ10H2 [
   mitochondria]
20. id3f0a15fb (biochemical reaction): a ubiquinone [ 
   Cytosol] + FADH2 [ 
   Cytosol] <=> a ubiquinol [ 
   Cytosol] + FAD [ 
   Cytosol] (species_11) + MADD [ 
   Cytosol]
   catalyst: ETFDH [
   mitochondria]
   rhea 24052
21. ef95c (biochemical reaction): MDMQ10H2 [
   mitochondria] => DMQ10H2 [
   mitochondria] + CoQ9 deficiency  [ 
   Cytosol]
   catalyst: ff05f [
   mitochondria]
22. c3f6c (catalysis): adee8 [
   mitochondria] => MADD [ 
   Cytosol]
23. idf8860dfe (biochemical reaction): DHB [
   mitochondria] => DHDB [
   mitochondria] + CoQ6 deficiency  [ 
   Cytosol]
   catalyst: b4594 [
   mitochondria]
   rhea 20362
24. b9195 (biochemical reaction): DMPhOH [
   mitochondria] => MDMQ10H2 [
   mitochondria]
25. b03ca (catalysis): CoQ10 [
   mitochondria] => OXPHOS [
   mitochondria]
26. bf6ae (catalysis): SLC52A3 [default] => Fazio-Londe
Syndrome [default]
27. id3774f519 (catalysis): RIB [ 
   Cytosol] => One carbon
metabolism [ 
   Cytosol]